RHEA:48752: validamycin A dioxygenase

Enzyme classification: EC 1.14.11.52, validamycin A dioxygenase
Equation: validamycin A + 2-oxoglutarate + O2 = validamycin B + succinate + CO2 + H(+)
Participants:
- validamycin A [validamycin A(1+)]: CHEBI:90869; formula C20H36NO13, charge 1; SMILES OCC1=C[C@H]([NH2+][C@H]2C[C@H](CO)[C@@H](O[C@@H]3O[C@H](CO)[C@@H](O)[C@H](O)[C@H]3O)[C@H](O)[C@H]2O)[C@H](O)[C@@H](O)[C@@H]1O
- 2-oxoglutarate [2-oxoglutarate(2−)]: CHEBI:16810; formula C5H4O5, charge -2; SMILES O=C([O-])CCC(=O)C(=O)[O-]
- O2 [dioxygen]: CHEBI:15379; formula O2, charge 0; SMILES O=O
- validamycin B: CHEBI:90868; formula C20H35NO14, charge 0; SMILES OCC1=C[C@H](N[C@@H]2[C@H](O)[C@@H](O)[C@H](O[C@@H]3O[C@H](CO)[C@@H](O)[C@H](O)[C@H]3O)[C@@H](CO)[C@H]2O)[C@H](O)[C@@H](O)[C@@H]1O
- succinate [succinate(2−)]: CHEBI:30031; formula C4H4O4, charge -2; SMILES O=C([O-])CCC(=O)[O-]
- CO2 [carbon dioxide]: CHEBI:16526; formula CO2, charge 0; SMILES O=C=O
- H(+) [hydron]: CHEBI:15378; formula H, charge 1; SMILES [H+]
Reaction SMILES (left to right): OCC1=C[C@H]([NH2+][C@H]2C[C@H](CO)[C@@H](O[C@@H]3O[C@H](CO)[C@@H](O)[C@H](O)[C@H]3O)[C@H](O)[C@H]2O)[C@H](O)[C@@H](O)[C@@H]1O.O=C([O-])CCC(=O)C(=O)[O-].O=O>>OCC1=C[C@H](N[C@@H]2[C@H](O)[C@@H](O)[C@H](O[C@@H]3O[C@H](CO)[C@@H](O)[C@H](O)[C@H]3O)[C@@H](CO)[C@H]2O)[C@H](O)[C@@H](O)[C@@H]1O.O=C([O-])CCC(=O)[O-].O=C=O.[H+]
Status: approved, chemically balanced.
Cross-references: MetaCyc RXN-17381; KEGG R11340

Enzymes curated in Swiss-Prot (1 proteins, 1 organisms):
- Streptomyces hygroscopicus subsp. limoneus: vldW, Validamycin A dioxygenase (Q15JG7; experimental; PMID:22961651)

Literature: PMID:22961651
